Reaction: M_trehalose_keto_mycolate__2_cyclopropanated_rings + phosphate = M_trehalose_keto_mycolate_phosphate_2_cyclopropanated_rings
Not balanced or not checked.
Compounds:
- M_trehalose_keto_mycolate__2_cyclopropanated_rings (MNXM12172; seedM:cpd16256)
- phosphate (MNXM9; chebi:43474), HO4P, charge -2, SMILES [H]OP(=O)([O-])[O-]
- M_trehalose_keto_mycolate_phosphate_2_cyclopropanated_rings (MNXM12174; seedM:cpd16275)

The same reaction in each source database:
- ModelSEED: M_trehalose_keto_mycolate_phosphate_2_cyclopropanated_rings = Phosphate + M_trehalose_keto_mycolate__2_cyclopropanated_rings

Names: trehalose-monomycolate-phosphatase; TMMP5; trehalose_monomycolate_phosphatase

Source identifiers: ModelSEED rxn11373
MetaNetX MNXR136649
